Network: Peroxidation and deglycosylation of acylglucosylceramide
KEGG network element N01929, Homo sapiens
Type: Reference

## Definition
Acyl-GlcCer -- ALOX12B+ALOXE3+SDR9C7,EPHX2,EPHX3+GBA1,GBA2 -> omega-OH-Cer -- TGM1 -> IVL

## Steps
Step 1: Acyl-GlcCer (Acylglucosylceramide) is converted or moved to omega-OH-Cer (Ultra-long-chain omega-hydroxyceramide) by ALOX12B+ALOXE3+SDR9C7,EPHX2,EPHX3+GBA1,GBA2.
Step 2: omega-OH-Cer is converted or moved to IVL by TGM1.

## Metabolites
- Acylglucosylceramide (C23030)
- Ultra-long-chain omega-hydroxyceramide (C23028)

## Genes
- ALOX12B; arachidonate 12-lipoxygenase, 12R type (GeneID 242)
- ALOXE3; arachidonate epidermal lipoxygenase 3 (GeneID 59344)
- SDR9C7; short chain dehydrogenase/reductase family 9C member 7 (GeneID 121214)
- EPHX2; epoxide hydrolase 2 (GeneID 2053)
- EPHX3; epoxide hydrolase 3 (GeneID 79852)
- GBA1; glucosylceramidase beta 1 (GeneID 2629)
- GBA2; glucosylceramidase beta 2 (GeneID 57704)
- TGM1; transglutaminase 1 (GeneID 7051)
- IVL; involucrin (GeneID 3713)

## Network maps
- Cornified envelope formation (nt06545)

## Pathways
- Cornified envelope formation (hsa04382)

## Diseases
- Autosomal recessive congenital ichthyosis (H00734)

## References
- Goleva E et al. Epithelial barrier repair and prevention of allergy. J Clin Invest 129:1463-1474 (2019) doi:10.1172/JCI124608
- Ohno Y et al. Determining the structure of protein-bound ceramides, essential lipids for skin barrier function. iScience 26:108248 (2023) doi:10.1016/j.isci.2023.108248
- Rawlings AV et al. The importance of stratum corneum omega-linoleoyloxyacylceramides in human skin barrier health: their biochemistry, processing enzymes and metabolites involved  in corneocyte lipid envelope maturation. Int J Cosmet Sci 46:623-642 (2024) doi:10.1111/ics.12955
